Pathway figure: Simplified scheme of canonical WNT -signaling pathway
Paper: WNT Signaling in Melanoma. Anna Gajos-Michniewicz, et al. Int J Mol Sci. 2020 Jul;21(14):4852. PMC7402324, Figure 1
Automatic matches of the figure's words to Homo sapiens gene names (unchecked): RNF43, ZNRF3, GSK3B, APC, MAK, CTNNB1, BCL9, LRP6, LRP5

Caption: Simplified scheme of canonical WNT -signaling pathway. (A) In the absence of WNT ligands (WNT OFF state), β-catenin is phosphorylated by a destruction complex consisting of AXIN, APC, GSK3β and CK1α to be further ubiquitinated for proteasomal degradation. In the absence of R-spondins, E3 ubiquitin ligases RNF43/ZNRF3 target FZD for lysosomal degradation; (B) binding of WNT ligands to FZD receptors and LRP co-receptors activates WNT-signaling (WNT ON state). AXIN is associated with LRP5/6, whereas DVL is recruited to FZD, which results in dissociation of the destructive complex. β-catenin is accumulated and stabilized in the cytosol, and then unphosphorylated β-catenin is translocated to the nucleus to activate the expression of WNT target genes. APC—adenomatosis polyposis coli; AXIN—axis inhibition protein; BCL—B-cell CLL/lymphoma protein; BRG-1—brahma-related gene-1; CBP—(CREB)-binding protein; CK1α—casein kinase 1α; CK1γ—casein kinase 1γ; CK1ε—casein kinase 1ε; DKK1—Dickkopf-1; DVL—disheveled; FZD—frizzled receptor; GSK3β—glycogen synthase kinase 3β; LEF—lymphoid enhancer-binding factor 1; LGR—leucine-rich repeat-containing G-protein coupled receptor; LRP—low-density lipoprotein receptor related protein; MAK—metastasis associated kinase; PAR1—protease-activated receptor 1; PKC—protein kinase C; PYGO—pygopus; RNF43—ring finger protein 43; sFRP—secreted frizzled-related proteins; TCF—T cell factor; β-TrCP—beta-transducin repeats-containing proteins; WIF1—WNT inhibitory factor 1; WISE—WNT modulator in surface ectoderm; Ub; ubiquitin; ZNRF3—zinc and ring finger protein 3.
